Pathway figure: Data pipeline flowchart:
Paper: Developing A Data Pipeline to Quantify Ventilator Waveforms. Peter D Sottile, et al. medRxiv. 2025 Oct 30;NA(NA). PMC12636648, F1

Caption: Ventilator waveform data travels through the Capsule Neuron in-room devices to a management server (Virtual Machine 1). This pathway shares infrastructure with the production EHR pipeline. The data are then sent to Virtual Machine 2, where they are aggregated and uploaded to an Azure Cloud Storage instance. This infrastructure is hospital-managed but not part of the production EHR pipeline. Our research server downloads those waveforms once daily for the Azure Cloud. EHR data is provided by Health Data Compass on request and linked to the waveforms using bed occupancy
